An enzyme

Reaction:
- (1) (R)-3-(phenyl)lactoyl-CoA = (E)-cinnamoyl-CoA + H2O
- (2) (R)-3-(4-hydroxyphenyl)lactoyl-CoA = (E)-4-coumaroyl-CoA + H2O
- (3) (R)-3-(indol-3-yl)lactoyl-CoA = 3-(indol-3-yl)acryloyl-CoA + H2O

Reactions in KEGG:
- (R)-Phenyllactyl-CoA <=> (E)-Cinnamoyl-CoA + H2O (R12487)
- (R)-3-(4-Hydroxyphenyl)lactoyl-CoA <=> p-Coumaroyl-CoA + H2O (R12488)
- (R)-3-(Indol-3-yl)lactoyl-CoA <=> 3-(Indol-3-yl)acryloyl-CoA + H2O (R12489)

Substrates:
- (R)-3-(phenyl)lactoyl-CoA; (R)-3-(4-hydroxyphenyl)lactoyl-CoA; (R)-3-(indol-3-yl)lactoyl-CoA

Products:
- (E)-cinnamoyl-CoA; H2O; (E)-4-coumaroyl-CoA; 3-(indol-3-yl)acryloyl-CoA

This enzyme is (R)-3-(aryl)lactoyl-CoA dehydratase.
EC 4.2.1.175
Class: Lyases > Carbon-oxygen lyases > Hydro-lyases
Systematic name: (R)-3-(aryl)lactoyl-CoA hydro-lyase
Also called: fldBC (gene names); (R)-phenyllactoyl-CoA dehydratase; aryllactyl-CoA dehydratase

Comment:
- The enzyme, found in some amino acid-fermenting anaerobic bacteria, participates in the fermentation pathways of L-phenylalanine, L-tyrosine, and L-tryptophan. It is a heterodimeric protein consisting of the FldB and FldC polypeptides, both of which contain an [4Fe-4S] cluster, and forms a complex with EC 2.8.3.17, 3-(aryl)acryloyl-CoA:(R)-3-(aryl)lactate CoA-transferase (FldA). In order to catalyse the reaction, the enzyme requires one high-energy electron that transiently reduces the electrophilic thiol ester carbonyl of the substrate to a nucleophilic ketyl radical anion, facilitating the elimination of the hydroxyl group. This electron, which is provided by by EC 5.6.1.9, (R)-2-hydroxyacyl-CoA dehydratase activating ATPase, needs to be supplied only once, before the first reaction takes place, as it is regenerated at the end of each reaction cycle. The enzyme acts on (R)-3-(aryl)lactoyl-CoAs produced by FldA, and regenerates the CoA donors used by that enzyme.

Orthologs:
- (R)-3-(aryl)lactoyl-CoA dehydratase beta subunit (fldC, K23111)
- (R)-3-(aryl)lactoyl-CoA dehydratase alpha subunit (fldB, K23110)

History:
- EC 4.2.1.175 created 2019

References:
- Dickert S et al. The involvement of coenzyme A esters in the dehydration of (R)-phenyllactate to (E)-cinnamate by Clostridium sporogenes. Eur J Biochem 267:3874-84 (2000) PMID:10849007
- Dickert S et al. Molecular characterization of phenyllactate dehydratase and its initiator from Clostridium sporogenes. Mol Microbiol 44:49-60 (2002) PMID:11967068
- Kim J et al. Dehydration of (R)-2-hydroxyacyl-CoA to enoyl-CoA in the fermentation of alpha-amino acids by anaerobic bacteria. FEMS Microbiol Rev 28:455-68 (2004) PMID:15374661
- Kim J et al. An allylic ketyl radical intermediate in clostridial amino-acid fermentation. Nature 452:239-42 (2008) PMID:18337824
- Dodd D et al. A gut bacterial pathway metabolizes aromatic amino acids into nine circulating metabolites. Nature 551:648-652 (2017) PMID:29168502
